MIR1181 (Homo sapiens): relations recorded in Comparative Toxicogenomics Database

MIR1181 is affected by Radon [PMID 23294299]; Silver [PMID 24974767]; biphenyl-4-amine [PMID 24857880]; birabresib [PMID 30076183]; calcitriol [PMID 21592394]; cyclosporin A [PMID 27989131]; ochratoxin A [PMID 30559759]; pentanal [PMID 26079696]; potassium bromate [PMID 30559759]; propanal [PMID 26079696]; sodium fluoride [PMID 26339601]; testosterone [PMID 21592394]; valproic acid [PMID 29154799].